2-(2-(4-(4-nitrobenzyloxy)phenyl)ethyl)isothiourea methanesulfonate
Canis lupus familiaris, Comparative Toxicogenomics Database, MeSH C101670

Interactions in context:
- 2-(2-(4-(4-nitrobenzyloxy)phenyl)ethyl)isothiourea methanesulfonate inhibits the reaction [SLC8A1 protein results in increased transport of Calcium] (PMID 15375168)
- 2-(2-(4-(4-nitrobenzyloxy)phenyl)ethyl)isothiourea methanesulfonate inhibits the reaction [SLC8A1 protein results in increased uptake of Calcium] (PMID 14660663)
